MNXR115848: reaction in the MetaNetX namespace

Reaction: a [disulfide-bond carrier protein] carrying a disulfide bond (MNXM1089794) + a protein with reduced L-cysteine residues (MNXM727801) = a [disulfide-bond carrier protein] with reduced L-cysteine residues (MNXM1089818) + a protein with a disulfide bond (MNXM727799)
Mass and charge balanced.
EC numbers: 1.8.4

The same reaction in each source database:
- MetaCyc DISULFOXRED-RXN: a [disulfide-bond carrier protein] carrying a disulfide bond + a protein with reduced L-cysteine residues => a [disulfide-bond carrier protein] with reduced L-cysteine residues + a protein with a disulfide bond
